10 reactions in ModelSEED biochemistry, ordered through shared intermediates.

1. L-Glutamine + Chorismate => Pyruvate + L-Glutamate + H+ + Anthranilate
  Chorismate pyruvate-lyase (amino-accepting), rxn00727; EC 4.1.3.27
2. ATP + CoA + Anthranilate <=> PPi + AMP + Anthranilyl-CoA
  Anthranilate:CoA ligase (AMP-forming), rxn00723; EC 6.2.1.32; dG'0 -2.8 +/- 0.4 kcal/mol (eQuilibrator)
3. Anthranilyl-CoA + L-Cysteine-Desulfurases <=> CoA + anthraniloyl-PqsD
  unnamed reaction, rxn48045
4. H+ + Malonyl-CoA + anthraniloyl-PqsD <=> CO2 + L-Cysteine-Desulfurases + (2-aminobenzoyl)acetyl-CoA
  unnamed reaction, rxn45786
5. Octanoyl-CoA + L-Cysteine-Desulfurases <=> CoA + Octanoylated-PqsC
  unnamed reaction, rxn41059
6. H+ + (2-aminobenzoyl)acetate + Octanoylated-PqsC <=> CO2 + L-Cysteine-Desulfurases + 1-(2-aminophenyl)decane-1,3-dione
  unnamed reaction, rxn43406
7. 1-(2-aminophenyl)decane-1,3-dione => H2O + 2-heptyl-4(1H)-quinolone
  unnamed reaction, rxn46877
8. NADH + O2 + 2 H+ + 2-heptyl-4(1H)-quinolone => H2O + NAD + 2-Heptyl-3-hydroxy-quinolone
  2-heptyl-3-hydroxy-4(1H)-quinolone synthase, rxn22189; EC 1.14.13.182
9. (2-aminobenzoyl)acetyl-CoA => CoA + H+ + 4-Hydroxy-2-quinolone
  unnamed reaction, rxn42145
10. H2O + (2-aminobenzoyl)acetyl-CoA => CoA + H+ + (2-aminobenzoyl)acetate
  unnamed reaction, rxn44544; EC 3.1.2.32; dG'0 -7.0 +/- 0.4 kcal/mol (eQuilibrator)

Name of this MetaCyc pathway: superpathway of quinolone and alkylquinolone biosynthesis
Classes: Secondary Metabolite Biosynthesis
Contains: 2-heptyl-3-hydroxy-4(1H)-quinolone biosynthesis; 4-hydroxy-2(1H)-quinolone biosynthesis